microRNA: mmu-miR-132-3p
Species: Rattus norvegicus
Database: miRTarBase
Content: experimentally tested microRNA to target interactions; genes are those of the organism named

Repressed targets with strong evidence (1):
- Ep300 (EP300 lysine acetyltransferase): Luciferase reporter assay, Microarray, qRT-PCR, Western blot (site GUACCGACAUCUGACAAUCCGCAUCUGACAAU); PMID 26686902
